mir9-2 (ZFIN:ZDB-MIRNAG-081013-1)
GO-CAM causal activity model. Organism: Danio rerio.

Annotated activities:
- mir9-2 acts causally upstream of or within head development [mutant phenotype: PMID 23800254]
- mir9-2 acts causally upstream of or within response to ethanol [direct assay: PMID 23800254]